Methylphenazonium Methosulfate
Mus musculus, Comparative Toxicogenomics Database, MeSH D008773

Effects on cell and tissue processes:
- [Methylphenazonium Methosulfate co-treated with NAD] affects reactive oxygen species metabolic process, in Brain, Synaptosomes (PMID 36104498)
- [[Methylphenazonium Methosulfate co-treated with NAD] affects reactive oxygen species metabolic process] which results in increased abundance of Reactive Oxygen Species, in Brain, Synaptosomes (PMID 36104498)
